Glycolysis in Borrelia hermsii (strain HS1 / DAH)

Class: Carbohydrate degradation

Sub-pathway: D-glyceraldehyde 3-phosphate from glycerone phosphate
Step 1 of 1: Triosephosphate isomerase, gene tpiA (BH0055), UniProt B2S1P0, EC 5.3.1.1
  D-glyceraldehyde 3-phosphate = dihydroxyacetone phosphate [RHEA:18585]
  Location: Cytoplasm
  Evidence for the pathway: by sequence model

Sub-pathway: pyruvate from D-glyceraldehyde 3-phosphate
Step 2 of 5: Phosphoglycerate kinase, gene pgk (BH0056), UniProt B2S1P1, EC 2.7.2.3
  (2R)-3-phosphoglycerate + ATP = (2R)-3-phospho-glyceroyl phosphate + ADP [RHEA:14801]
  Location: Cytoplasm
  Evidence for the pathway: by sequence model
Step 3 of 5: 2,3-bisphosphoglycerate-dependent phosphoglycerate mutase, gene gpmA (BH0658), UniProt B2S101, EC 5.4.2.11
  (2R)-2-phosphoglycerate = (2R)-3-phosphoglycerate [RHEA:15901]
  Evidence for the pathway: by sequence model
Step 4 of 5: Enolase, gene eno (BH0337), UniProt B2S044, EC 4.2.1.11
  (2R)-2-phosphoglycerate = phosphoenolpyruvate + H2O [RHEA:10164]
  Cofactors: Mg(2+)
  Location: Cytoplasm. Secreted. Cell surface
  Function: Catalyzes the reversible conversion of 2-phosphoglycerate (2-PG) into phosphoenolpyruvate (PEP). It is essential for the degradation of carbohydrates via glycolysis.
  Evidence for the pathway: by sequence model
